Reaction: 5-epi-Valiolone <=> 2-Keto-5-epi-valiolone
KEGG reaction R11253

[Equation]
5-epi-Valiolone <=> 2-Keto-5-epi-valiolone

[Compounds]
- 5-epi-Valiolone (C17694, C7H12O6)
- 2-Keto-5-epi-valiolone (C17695, C7H10O6)

[Substrate-product pairs]
- 5-epi-Valiolone / 2-Keto-5-epi-valiolone (RC02328)

[Pathways]
- Acarbose and validamycin biosynthesis (map00525)
- Biosynthesis of secondary metabolites (map01110)

[Orthologs]
- 5-epi-valiolone oxidase (cetL, K20441)

[Comment]
- unclear reaction
